A glycan

Properties
- Mass: 383.4
- Composition: (Gal)1 (GalNAc)1

This glycan is (Gal)1 (GalNAc)1.
KEGG glycan G00763

Cross-references
- CCSD
- :
- 45
- 2253
- 2254
- 23636
- 27685
- 31748
- 35234
- 35979
- 50721
- GlyTouCan:
- G33395TI
- JCGGDB:
- JCGG-STR007021

References
- Wu AM. Carbohydrate structural units in glycoproteins and polysaccharides as important ligands for Gal and GalNAc reactive lectins. J Biomed Sci 10:676-88 (2003) PMID:14631106
